A lipid-related gene of Escherichia coli K-12 (LIPID MAPS Proteome Database).

Summary: The lipopolysaccharide of Escherichia coli K-12 consists of two major components: the hydrophobic lipid A moiety inserted into the outer membrane and the phosphorylated core oligosaccharide . [More information is available at EcoCyc: EG12210].
Pathway: Bacterial outer membrane biogenesis; LPS core biosynthesis.
Similarity: Belongs to the glycosyltransferase 9 family. {ECO:0000305}.
KEGG pathways: Lipopolysaccharide biosynthesis; Metabolic pathways
BioCyc pathways: Lipid A-core biosynthesis; superpathway of lipopolysaccharide biosynthesis
GO function: ADP-heptose-lipopolysaccharide heptosyltransferase activity (IDA); transferase activity, transferring glycosyl groups (IDA)
GO process: lipopolysaccharide core region biosynthetic process (IDA)
Domains: Glyco_trans_9; LipoPS_heptosylTferase-II

Together, these records describe waaF, ADP-heptose:LPS heptosyltransferase II (Escherichia coli K-12).